Reaction pattern (SMIRKS) and its reactant and product patterns
N#C[c:4]1[c:8][c:7][c:6][c:10][c:9]1
[H][#8]-[c:4]1[c:8][c:7][c:6][c:10][c:9]1

Rule Benzonitrile derivative > Phenol derivative: N#C[c:4]1[c:8][c:7][c:6][c:10][c:9]1>>[H][#8]-[c:4]1[c:8][c:7][c:6][c:10][c:9]1